Compound: 2-(4-Chlorophenyl)-3-phenyl-3-(2-pyridinyl)acrylonitrile
KEGG compound C14893

Properties
  Formula: C20H13ClN2
  Exact mass: 316.0767
  Mol weight: 316.7836

Cross-references
  CAS: 94546-56-2
  PubChem: 17395891
  ChEBI: 79420
  NIKKAJI: J2.790.510B
